A biochemical reaction

Equation
Cobalt-precorrin 5A + H2O <=> Cobalt-precorrin 5B + Acetaldehyde

Compounds
H2O (C00001, H2O)
Acetaldehyde (C00084, C2H4O)
Cobalt-precorrin 5A (C16242, C45H52CoN4O16)
Cobalt-precorrin 5B (C16243, C43H50CoN4O16)

Substrate-product pairs
Acetaldehyde / Cobalt-precorrin 5A (RC01545)
Cobalt-precorrin 5A / Cobalt-precorrin 5B (RC02097)

Pathways
Porphyrin metabolism (map00860)
Metabolic pathways (map01100)
Biosynthesis of cofactors (map01240)

Modules
Cobalamin biosynthesis, anaerobic, uroporphyrinogen III => sirohydrochlorin => cobyrinate a,c-diamide (M00924)

Name of this reaction: cobalt-precorrin 5A acylhydrolase
KEGG reaction R07772

Enzymes
cobalt-precorrin 5A hydrolase (EC 3.7.1.12)

Orthologs
cobalt-precorrin 5A hydrolase (cbiG, K02189)
cobalt-precorrin 5A hydrolase / cobalt-factor III methyltransferase / precorrin-3B C17-methyltransferase (cbiGH-cobJ, K13541)

Cross-references
RHEA: 26284
